Zur regulon
Saccharopolyspora erythraea NRRL 2338, RegPrecise 3

Biological process: Zinc homeostasis
Effector: Zinc ion, (Zn2+)
Regulator family: FUR
Regulator locus tag: SACE_1498
Regulog: Zur - Frankineae/Propionibacterineae/Pseudonocardiaceae
Regulator type: Transcription factor
Regulation mode: repressor
Size: 10 genes in 3 operons
Method: comparative genomics reconstruction; positions are relative to the first gene's start codon

Regulated operons:
- rpmB2-rpmG2-rpsN2-rpsR2. Sites: GTCGGCAACGGTTTTCATT at -88 (score 4.9); AATGAAAACGGATGTCGTT at -34 (score 5.6). Genes: rpmB2 (SACE_0754): LSU ribosomal protein L28p; rpmG2 (SACE_0753): LSU ribosomal protein L33p; rpsN2 (SACE_0752): SSU ribosomal protein S14p; rpsR2 (SACE_0751): SSU ribosomal protein S18p.
- yciC-rpmE2-rpmF2. Sites: AACGACATCCGTTTTCATT at -65 (score 5.4); AATGAAAACCGTTGCCGAC at -11 (score 5). Genes: yciC (SACE_0755): Putative metal chaperone, involved in Zn homeostasis, GTPase of COG0523 family; rpmE2 (SACE_0756): LSU ribosomal protein L31p; rpmF2 (SACE_0757): LSU ribosomal protein L32p.
- znuA-znuC-znuB. Site: CATGACAACGGTTTCCGTT at -68 (score 5.2). Genes: znuA (SACE_0453): Zinc ABC transporter, periplasmic-binding protein ZnuA; znuC (SACE_0452): Zinc ABC transporter, ATP-binding protein ZnuC; znuB (SACE_0451): Zinc ABC transporter, inner membrane permease protein ZnuB.
